Pathway figure: Harnessing Immune Evasion Strategy of Lymphatic Filariae: A Therapeutic Approach against Inflammatory and Infective Pathology
Paper: Harnessing Immune Evasion Strategy of Lymphatic Filariae: A Therapeutic Approach against Inflammatory and Infective Pathology. Priyanka Bhoj, et al. Vaccines (Basel). 2022 Aug;10(8):1235. PMC9415972, F1
Possible Homo sapiens genes, matched automatically to the figure's text: TLR4, TNF, IL6, MYD88, IL1B
Possible Mus musculus genes, matched automatically to the figure's text: Tlr4, Tnf, Il6, Myd88, ba

Caption: Filariae regulate pattern recognition receptors signaling for their survival. Filarial glycoproteins such as ES-62 (A) form complexes with Toll-like receptor 4 (TLR) on monocytes, followed by their internalization and sequestration with protein kinase C-α and (B) down-regulate TLR4-associated protein kinase C-δ (PKC-δ) in dendritic cells, followed by sequestration of p62 and LC3. As a result, sequestered components are degraded by autophagolysosomes, inhibiting the production of pro-inflammatory cytokines and inflammatory cell polarization. (C) Thioredoxin reductase (TrxR) inhibits the TLR4/NF-κB pathway, prevents inflammasome activation, and induces alternatively activated macrophages (AAM) activation, which is characterized by an increase in anti-inflammatory IL-10 synthesis and a decrease in pro-inflammatory cytokines. Figure created using Biorender.com.
